EC 4.1.2.8: indole-3-glycerol-phosphate lyase (BRENDA)
Reaction: (1S,2R)-1-C-(indol-3-yl)glycerol 3-phosphate = indole + D-glyceraldehyde 3-phosphate
Class: Lyases > Carbon-carbon lyases > Aldehyde-lyases
Synonyms: BX1, IGL, indole synthase, indole-3-glycerol phosphate lyase, indole-3-glycerophosphate D-glyceraldehyde-3-phosphate-lyase, indoleglycerolphosphate hydrolase, INS, Os03g58300, OSJNBa0094F01.14, TRPS, tryptophan synthase alpha, tryptophan synthase alpha subunit, TSA, Tsa1, ZmTSA
BRENDA pathways: benzoxazinoid glucosides biosynthesis; tryptophan metabolism
KEGG pathways: Benzoxazinoid biosynthesis; Biosynthesis of secondary metabolites; Phenylalanine, tyrosine and tryptophan biosynthesis
MetaCyc pathways: DIBOA-glucoside biosynthesis; L-tryptophan biosynthesis

Protein in Zea mays: BX1 (P42390) [Kulik 2005, Melanson 1997]; studied in [Frey 2004, Frey 1997, Ahmad 2011]; cv. Delprim [Farag 2005]; Igl (Q9FQ77) [Frey 2000]; TSA (B2Y0K4) [Kriechbaumer 2008]
Reaction and mechanism in Zea mays: (1S,2R)-1-C-(indol-3-yl)glycerol 3-phosphate = indole + D-glyceraldehyde 3-phosphate (the indole is further converted to 2,4-dihydroxy-7-methoxy-2H-1,4-benzoxazin-3(4H)-one, a secondary plant metabolite. BX1 cleaves indole-3-glycerol phosphate significantly faster to indole and glyceraldehyde 3-phosphate than the homologous alpha-subunit of tryptophan synthase, EC 4.2.1.20. In the primary metabolism, indole diffuses through the connecting tunnel to the beta-active site where it is condensed with serine to form tryptophan and water) [Kulik 2005]
Natural substrates and products in Zea mays: indole-3-glycerol phosphate -> indole + glyceraldehyde 3-phosphate (the indole is further converted to 2,4-dihydroxy-7-methoxy-2H-1,4-benzoxazin-3(4H)-one, a secondary plant metabolite. BX1 cleaves indole-3-glycerol phosphate significantly faster to indole and glyceraldehyde 3-phosphate than the homologous alpha-subunit of tryptophan synthase, EC 4.2.1.20) [Kulik 2005]; indole-3-glycerol phosphate -> indole + glyceraldehyde 3-phosphate (the indole-3-glycerol phosphate lyase Igl is the structural gene of volatile indole biosynthesis in the tritrophic interaction in maize. The gene is activated on transcriptional level with the same kinetics and to the same level by the fatty acid amino acid conjugates volicitin and N-linolenoyl-L-glutamine. Both conjugates are present in the regurgitates of herbivorous caterpillars. Modifications of the fatty acid moiety of the fatty acid amino acid conjugates greatly reduces the elicitation of Igl and only the L-stereoisomer of the fatty acid amino acid conjugates shows biological activity in the system. Volicitin treatment leads to a fast increase of allene oxide synthase and allene oxide cyclase transcription levels and methyl jasmonate application induces Igl transcription. Hence,the induction of jasmonate biosynthesis appears to be an integral part of the elicitor mediated increase of Igl gene transcription) [Frey 2004]; indole release activated by beet armyworm and methyl salicylate is preceded by igl gene (encoding indole-3-glycerol phosphate lyase) induction within 1.5 h of treatment and declines within 6 h, induction of the IGL gene expression is not observed with (Z)-3-hexenol treatment [Farag 2005]; indole-3-glycerol phosphate -> indole + glyceraldehyde 3-phosphate (Igl transcript level is elevated by volicitin) [Frey 2000]; indole-3-glycerol phosphate -> indole + glyceraldehyde 3-phosphate (branch point from tryptophan biosynthesis, the enzyme is required for biosynthesis of 2,4-dihydroxy-7-methoxy-1,4-benzoxazin-3-one) [Frey 1997]; (1S,2R)-1-C-(indol-3-yl)glycerol 3-phosphate -> indole + D-glyceraldehyde 3-phosphate [Kriechbaumer 2008]
Substrates and products in Zea mays: indole-3-glycerol phosphate -> indole + glyceraldehyde 3-phosphate [Kulik 2005, Frey 2004, Frey 2000, Frey 1997]
Activators (+) in Zea mays: volicitin (activates) [Frey 2000]
KM in Zea mays: 0.1 mM for indole-3-glycerol phosphate [Frey 2000]; 0.458 mM for (1S,2R)-1-C-(indol-3-yl)glycerol 3-phosphate [Kriechbaumer 2008]
kcat in Zea mays: 2.3 s-1 for indole-3-glycerol phosphate [Frey 2000]; 0.006 s-1 for (1S,2R)-1-C-(indol-3-yl)glycerol 3-phosphate [Kriechbaumer 2008]
Function in Zea mays: physiological function (in an isoform Igl deficient background, mutant plants deficient in chloroplastic isoform Bx1 allow better development of the cereal aphid Rhopalosiphum padi, and are affected in penetration resistance against the fungus Setosphaeria turtica. At stages preceding major tissue disruption, Rhopalosiphum padi and Setosphaeria turtica elicited increased accumulation of 2,4-dihydroxy-7-methoxy-2H-1,4-benzoxazin-3(4H)-one-glucoside, 2,4-dihydroxy-7-methoxy-2H-1,4-benzoxazin-3(4H)-one, and 2-hydroxy-4,7-dimethoxy-1,4-benzoxazin-3-one-glucoside (HDMBOA-glc), which is most pronounced in apoplastic leaf extracts. Chloroplastic isoform-deficient bx1 mutant lines deposite less chitosan-induced callose than Bx1 wild-type lines, whereas apoplast infiltration with 2,4-dihydroxy-7-methoxy-2H-1,4-benzoxazin-3(4H)-one, but not HDMBOA-glc, mimicks chitosan-induced callose) [Ahmad 2011]
Localisation in Zea mays: plastid [Kulik 2005, Kriechbaumer 2008]
Source tissue in Zea mays: seedling [Kulik 2005, Melanson 1997]; seedling (Igl is expressed highest in upper parts of the plantlet) [Frey 2000]; seed [Frey 1997]; leaf [Kriechbaumer 2008]
pH optimum in Zea mays: 8.2 (tryptophan synthase assay) [Kriechbaumer 2008]
Temperature optimum in Zea mays: 30 °C (tryptophan synthase assay) [Kriechbaumer 2008]
Crystal structure in Zea mays: the crystal structure of BX1 suggusts that the faster catalytic rate of BX1 compared to the homologous alpha-subuni8t of tryptophan synthase EC 4.2.1.20, may due to a stabilzation of the active conformation, loop alphaL6 is closed and the catalytic glutamate, Glu134 is in the active conformation. There are two crystallographically independent molecules in the asymmetric unit of the rhombohedral BX1 crystal form [Kulik 2005]
Cloning in Zea mays: expressed in Escherichia coli [Kulik 2005]; expression in Escherichia coli [Frey 2000]; into the vectorS pET28a, pEZS-NL and pPCVE35E [Kriechbaumer 2008]
Purification in Zea mays: recombinant protein by His-tag affinity purification via Ni-NTA agarose, plant protein by anion exchange and gel permeation chromatography [Kriechbaumer 2008]
Names used in Zea mays: BX1 (a homolog of the alpha-subunit of bifunctional trypthophan synthase) [Kulik 2005]; BX1 [Farag 2005]; IGL [Farag 2005, Frey 2000]; indole synthase [Farag 2005, Melanson 1997]; indole-3-glycerol phosphate lyase [Farag 2005]; indole-3-glycerophosphate D-glyceraldehyde-3-phosphate-lyase [Farag 2005]; indoleglycerolphosphate hydrolase [Farag 2005]; tryptophan synthase alpha [Farag 2005, Melanson 1997]; TSA [Farag 2005]; tryptophan synthase alpha subunit [Kriechbaumer 2008]; ZmTSA [Kriechbaumer 2008]

Protein in Salmonella enterica subsp. enterica serovar Typhimurium: studied in [Barends 2008a, Barends 2008b, Dunn 2008]
Natural substrates and products in Salmonella enterica subsp. enterica serovar Typhimurium: (1S,2R)-1-C-(indol-3-yl)glycerol 3-phosphate -> indole + D-glyceraldehyde 3-phosphate [Barends 2008a]
Substrates and products in Salmonella enterica subsp. enterica serovar Typhimurium: indole-3-glycerol phosphate -> indole + D-glyceraldehyde 3-phosphate (alpha-site cleaves the C3-C30 bond of IGP) [Barends 2008b]; indole-3-glycerol phosphate -> indole + D-glyceraldehyde 3-phosphate [Dunn 2008]
Inhibitors (-) in Salmonella enterica subsp. enterica serovar Typhimurium: 2,3-dihydroxy-3-[(2-hydroxyphenyl)amino] propyl phosphate (competetive inhibitor) [Dunn 2008]; 2-([[4-(trifluoromethoxy)phenyl]sulfonyl]amino) ethyl phosphate (competetive inhibitor) [Dunn 2008]; 3-(1H-indol-3-yl)propyl phosphate (competetive inhibitor) [Dunn 2008]; 3-(2,3-dihydro-1H-indol-3-yl)glycerol phosphate (competetive inhibitor) [Dunn 2008]; 3-acetyl-L-aspartic acid (inhibits the alpha-reaction. Indole 3-acetylglycine and 3-acetyl-L-aspartic acid are similar to complexes that are similar to 3-(1H-indol-3-yl)propyl phosphate with the phosphoryl sub-site occupied by the ligand carboxylate, the indole ring NH H-bonded to alphaAsp60, and one carboxylate oxygen of the catalytic alphaGlu49 H-bonded to the acetyl oxygen) [Dunn 2008]; 4-[(2-aminophenyl)sulfonyl]butyl phosphate (competetive inhibitor) [Dunn 2008]; indole 3-acetylglycine (inhibits the alpha-reaction. Indole 3-acetylglycine and 3-acetyl-L-aspartic acid are similar to complexes that are similar to 3-(1H-indol-3-yl)propyl phosphate with the phosphoryl sub-site occupied by the ligand carboxylate, the indole ring NH H-bonded to alphaAsp60, and one carboxylate oxygen of the catalytic alphaGlu49 H-bonded to the acetyl oxygen) [Dunn 2008]
Variants in Salmonella enterica subsp. enterica serovar Typhimurium: Q114N (betaGln114Asn mutation, which shortens the betaGln114 side chain connecting the betaL3 loop with the rest of the protein, resulted in two fractions of enzyme) [Barends 2008b]; Y110V (betaThr110Val mutation, which replaces a hydrogen bonding partner to the substrate carboxylate with a methyl group severely decreased the ability to form the aminoacrylate external aldimine E(AA) and consequently severely impaired beta-reaction and alphabeta-reaction) [Barends 2008b]; D60N (site-directed mutagenesis, substitution of asparagine for aspartic acid in the alphaAsp60Asn variant. alphaAsp60 has an essential role in stabilizing charge development on the IGP indole ring during C-C bond scission) [Dunn 2008]; T183V (site-directed mutagenesis, substitution of valine for threonine in the alphaThr183Val variant, resulting in impaired catalysis at the alpha-site and loss of allosteric communication) [Dunn 2008]
Subunits in Salmonella enterica subsp. enterica serovar Typhimurium: dimer (TrpS alphabeta-dimer) [Barends 2008b]
Crystal structure in Salmonella enterica subsp. enterica serovar Typhimurium: the crystal structure of tryptophan synthase is determined at 2.1 A resolution [Barends 2008a]
Names used in Salmonella enterica subsp. enterica serovar Typhimurium: tryptophan synthase alpha [Barends 2008a]; TRPS [Barends 2008b]

Protein in Arabidopsis thaliana: TRPA1 (O22765) [Zhang 2008]
Natural substrates and products in Arabidopsis thaliana: (1S,2R)-1-C-(indol-3-yl)glycerol 3-phosphate -> indole + D-glyceraldehyde 3-phosphate [Zhang 2008]
Localisation in Arabidopsis thaliana: cytosol [Zhang 2008]
Source tissue in Arabidopsis thaliana: cotyledon [Zhang 2008]; flower [Zhang 2008]; hypocotyl [Zhang 2008]; root [Zhang 2008]; rosette leaf [Zhang 2008]; silique [Zhang 2008]
Cloning in Arabidopsis thaliana: CaMV35S-INS-GFP and CaMV35-TSA1-GFP are constructed, the INS open reading frame is subcloned into the vector pQE81 [Zhang 2008]
Names used in Arabidopsis thaliana: indole synthase [Zhang 2008]; INS [Zhang 2008]; tryptophan synthase alpha [Zhang 2008]; Tsa1 [Zhang 2008]

Protein in Oryza sativa: Os03g0797400 (Q7Y1I9) (subsp. japonica) [Zhuang 2012]
Substrates and products in Oryza sativa: (1S,2R)-1-C-(indol-3-yl)glycerol 3-phosphate -> indole + D-glyceraldehyde 3-phosphate [Zhuang 2012]
KM in Oryza sativa: 0.096 mM for (1S,2R)-1-C-(indol-3-yl)glycerol 3-phosphate (pH 8.0, 22°C) [Zhuang 2012]
kcat in Oryza sativa: 6.55 s-1 for (1S,2R)-1-C-(indol-3-yl)glycerol 3-phosphate (pH 8.0, 22°C) [Zhuang 2012]
kcat/KM in Oryza sativa: 65.15 mM-1 s-1 for (1S,2R)-1-C-(indol-3-yl)glycerol 3-phosphate (pH 8.0, 22°C) [Zhuang 2012]
Expression in Oryza sativa: up-regulated (expression is upregulated by insect feeding) [Zhuang 2012]
Names used in Oryza sativa: Os03g58300 (locus name) [Zhuang 2012]; OSJNBa0094F01.14 [Zhuang 2012]

Protein in Persicaria tinctoria: A0A1C9CXC5 [Jin 2016]
Function in Persicaria tinctoria: metabolism (the enzyme is involved in indigoid production) [Jin 2016]
Localisation in Persicaria tinctoria: cytosol [Jin 2016]
Source tissue in Persicaria tinctoria: leaf [Jin 2016]
Variants in Persicaria tinctoria: up (PtINS has about two to fivefolds higher transcript level than that of PtTSA (tryptophan synthase alpha-subunit). After treatment with 2,1,3-benzothiadiazole the relative transcript level of PtINS (indole synthase) over PtTSA (tryptophan synthase alpha-subunit) is significantly enhanced in the plant) [Jin 2016]
Names used in Persicaria tinctoria: PtIGL [Jin 2016]

Protein in Escherichia coli: studied in [Yanofsky 1956]
Organism in Escherichia coli: K-12 [Yanofsky 1956]

References:
[Kulik 2005] Kulik, V.; Hartmann, E.; Weyand, M.; Frey, M.; Gierl, A.; Niks, D.; Dunn, M.F.; Schlichting, I. On the structural basis of the catalytic mechanism and the regulation of the alpha subunit of tryptophan synthase from Salmonella typhimurium and BX1 from maize, two evolutionarily related enzymes (2005), J. Mol. Biol., 352, 608-620.
[Yanofsky 1956] Yanofsky, C. The enzymatic conversion of anthranilic acid to indole (1956), J. Biol. Chem., 223, 171-184.
[Frey 2004] Frey, M.; Spiteller, D.; Boland, W.; Gierl, A. Transcriptional activation of Igl, the gene for indole formation in Zea mays: a structure-activity study with elicitor-active N-acyl glutamines from insects (2004), Phytochemistry, 65, 1047-1055.
[Farag 2005] Farag, M.A.; Fokar, M.; Abd, H.; Zhang, H.; Allen, R.D.; Pare, P.W. (Z)-3-Hexenol induces defense genes and downstream metabolites in maize (2005), Planta, 220, 900-909.
[Melanson 1997] Melanson, D.; Chilton, M.D.; Masters-Moore, D.; Chilton, W.S. A deletion in an indole synthase gene is responsible for the DIMBOA-deficient phenotype of bxbx maize (1997), Proc. Natl. Acad. Sci. USA, 94, 13345-13350.
[Frey 2000] Frey, M.; Stettner, C.; Pare, P.W.; Schmelz, E.A.; Tumlinson, J.H.; Gierl, A. An herbivore elicitor activates the gene for indole emission in maize (2000), Proc. Natl. Acad. Sci. USA, 97, 14801-14806.
[Frey 1997] Frey, M.; Chomet, P.; Glawischnig, E.; Stettner, C.; Grun, S.; Winklmair, A.; Eisenreich, W.; Bacher, A.; Meeley, R.B.; Briggs, S.P.; Simcox, K.; Gierl, A. Analysis of a chemical plant defense mechanism in grasses (1997), Science, 277, 696-699.
[Kriechbaumer 2008] Kriechbaumer, V.; Weigang, L.; Fiesselmann, A.; Letzel, T.; Frey, M.; Gierl, A.; Glawischnig, E. Characterisation of the tryptophan synthase alpha subunit in maize (2008), BMC Plant Biol., 8, 44.
[Barends 2008a] Barends, T.R.; Domratcheva, T.; Kulik, V.; Blumenstein, L.; Niks, D.; Dunn, M.F.; Schlichting, I. Structure and mechanistic implications of a tryptophan synthase quinonoid intermediate (2008), ChemBioChem, 9, 1024-1028.
[Barends 2008b] Barends, T.R.; Dunn, M.F.; Schlichting, I. Tryptophan synthase, an allosteric molecular factory (2008), Curr. Opin. Chem. Biol., 12, 593-600.
[Zhang 2008] Zhang, R.; Wang, B.; Ouyang, J.; Li, J.; Wang, Y. Arabidopsis indole synthase, a homolog of tryptophan synthase alpha, is an enzyme involved in the Trp-independent indole-containing metabolite biosynthesis (2008), J. Integr. Plant Biol., 50, 1070-1077.
[Dunn 2008] Dunn, M.F.; Niks, D.; Ngo, H.; Barends, T.R.; Schlichting, I. Tryptophan synthase: the workings of a channeling nanomachine (2008), Trends Biochem. Sci., 33, 254-264.
[Zhuang 2012] Zhuang, X.; Fiesselmann, A.; Zhao, N.; Chen, H.; Frey, M.; Chen, F. Biosynthesis and emission of insect herbivory-induced volatile indole in rice (2012), Phytochemistry, 73, 15-22.
[Ahmad 2011] Ahmad, S.; Veyrat, N.; Gordon-Weeks, R.; Zhang, Y.; Martin, J.; Smart, L.; Glauser, G.; Erb, M.; Flors, V.; Frey, M.; Ton, J. Benzoxazinoid metabolites regulate innate immunity against aphids and fungi in maize (2011), Plant Physiol., 157, 317-327.
[Jin 2016] Jin, Z.; Kim, J.H.; Park, S.U.; Kim, S.U. Cloning and characterization of indole synthase (INS) and a putative tryptophan synthase alpha-subunit (TSA) genes from Polygonum tinctorium (2016), Plant Cell Rep., 35, 2449-2459 .